MNXR206429: reaction in the MetaNetX namespace

Reaction: 2 NADH (MNXM10) + 2 H(+) (MNXM1) + prontosil (MNXM78168) = benzene-1,2,4-triamine (MNXM43499) + sulfanilamide (MNXM725453) + 2 NAD(+) (MNXM8)
Mass and charge balanced.
Compounds:
- NADH (MNXM10; chebi:57945), C21H27N7O14P2, charge -2, SMILES NC(=O)C1=CN([C@@H]2O[C@H](COP(=O)([O-])OP(=O)([O-])OC[C@H]3O[C@@H](N4C=NC5=C4N=CN=C5N)[C@H](O)[C@@H]3O)[C@@H](O)[C@H]2O)C=CC1
- H(+) (MNXM1; mnx:PROTON), H, charge 1, SMILES [H+]
- prontosil (MNXM78168; chebi:8464), C12H13N5O2S, charge 0, SMILES NC1=CC(N)=C(/N=N/C2=CC=C(S(N)(=O)=O)C=C2)C=C1
- benzene-1,2,4-triamine (MNXM43499; chebi:29148), C6H9N3, charge 0, SMILES NC1=CC=C(N)C(N)=C1
- sulfanilamide (MNXM725453; chebi:45373), C6H8N2O2S, charge 0, SMILES NC1=CC=C(S(N)(=O)=O)C=C1
- NAD(+) (MNXM8; chebi:57540), C21H26N7O14P2, charge -1, SMILES NC(=O)C1=CC=C[N+]([C@@H]2O[C@H](COP(=O)([O-])OP(=O)([O-])OC[C@H]3O[C@@H](N4C=NC5=C4N=CN=C5N)[C@H](O)[C@@H]3O)[C@@H](O)[C@H]2O)=C1

The same reaction in each source database:
- VMH PRONT_AR_NAD: 2 h + 2 Nicotinamide adenine dinucleotide - reduced + Prontosil => 2 Nicotinamide adenine dinucleotide + Sulfanilamide + 1,2,4-Triaminobenzene
